Organism: Homo sapiens

Regulation collected from pathway and interaction resources:
SRC (Proto-oncogene tyrosine-protein kinase Src) activates [this gene product] [PhosphoSite, REACH, SIGNOR, Sparser; PMID 30100205, 32117959]
BIRC6+RPS27A complex activates [this gene product] [SIGNOR; PMID 34199813]
BIRC6+UBA52 complex activates [this gene product] [SIGNOR; PMID 34199813]
BIRC6+UBB complex activates [this gene product] [SIGNOR; PMID 34199813]
BIRC6+UBC complex activates [this gene product] [SIGNOR; PMID 34199813]
ESR1 (Estrogen receptor) activates [this gene product] [InnateDB, Wang; PMID 17418098]
MAP3K13 (Mitogen-activated protein kinase kinase kinase 13) activates [this gene product] [PhosphoSite, REACH, SIGNOR, Sparser; PMID 31186535]
RBCK1+RNF31 complex inhibits [this gene product] [SIGNOR; PMID 21292167]
RPS27A+UBE2A complex activates [this gene product] [SIGNOR; PMID 34199813]
RPS27A+UBE2B complex activates [this gene product] [SIGNOR; PMID 34199813]
RPS27A+UBE2C complex activates [this gene product] [SIGNOR; PMID 34199813]
RPS27A+UBE2D1 complex activates [this gene product] [SIGNOR; PMID 34199813]
RPS27A+UBE2D2 complex activates [this gene product] [SIGNOR; PMID 34199813]
RPS27A+UBE2D3 complex activates [this gene product] [SIGNOR; PMID 34199813]
RPS27A+UBE2D4 complex activates [this gene product] [SIGNOR; PMID 34199813]
RPS27A+UBE2E1 complex activates [this gene product] [SIGNOR; PMID 34199813]
RPS27A+UBE2E2 complex activates [this gene product] [SIGNOR; PMID 34199813]
RPS27A+UBE2E3 complex activates [this gene product] [SIGNOR; PMID 34199813]
RPS27A+UBE2G1 complex activates [this gene product] [SIGNOR; PMID 34199813]
RPS27A+UBE2G2 complex activates [this gene product] [SIGNOR; PMID 34199813]
RPS27A+UBE2H complex activates [this gene product] [SIGNOR; PMID 34199813]
RPS27A+UBE2I complex activates [this gene product] [SIGNOR; PMID 34199813]
RPS27A+UBE2J1 complex activates [this gene product] [SIGNOR; PMID 34199813]
RPS27A+UBE2J2 complex activates [this gene product] [SIGNOR; PMID 34199813]
RPS27A+UBE2K complex activates [this gene product] [SIGNOR; PMID 34199813]
RPS27A+UBE2L3 complex activates [this gene product] [SIGNOR; PMID 34199813]
RPS27A+UBE2L5 complex activates [this gene product] [SIGNOR; PMID 34199813]
RPS27A+UBE2L6 complex activates [this gene product] [SIGNOR; PMID 34199813]
RPS27A+UBE2M complex activates [this gene product] [SIGNOR; PMID 34199813]
RPS27A+UBE2N complex activates [this gene product] [SIGNOR; PMID 34199813]
RPS27A+UBE2NL complex activates [this gene product] [SIGNOR; PMID 34199813]
RPS27A+UBE2Q1 complex activates [this gene product] [SIGNOR; PMID 34199813]
RPS27A+UBE2Q2 complex activates [this gene product] [SIGNOR; PMID 34199813]
RPS27A+UBE2R2 complex activates [this gene product] [SIGNOR; PMID 34199813]
RPS27A+UBE2S complex activates [this gene product] [SIGNOR; PMID 34199813]
RPS27A+UBE2T complex activates [this gene product] [SIGNOR; PMID 34199813]
RPS27A+UBE2U complex activates [this gene product] [SIGNOR; PMID 34199813]
RPS27A+UBE2V1 complex activates [this gene product] [SIGNOR; PMID 34199813]
RPS27A+UBE2V2 complex activates [this gene product] [SIGNOR; PMID 34199813]
RPS27A+UBE2W complex activates [this gene product] [SIGNOR; PMID 34199813]
RPS27A+UBE2Z complex activates [this gene product] [SIGNOR; PMID 34199813]
UBA52+UBE2A complex activates [this gene product] [SIGNOR; PMID 34199813]
UBA52+UBE2B complex activates [this gene product] [SIGNOR; PMID 34199813]
UBA52+UBE2C complex activates [this gene product] [SIGNOR; PMID 34199813]
UBA52+UBE2D1 complex activates [this gene product] [SIGNOR; PMID 34199813]
UBA52+UBE2D2 complex activates [this gene product] [SIGNOR; PMID 34199813]
UBA52+UBE2D3 complex activates [this gene product] [SIGNOR; PMID 34199813]
UBA52+UBE2D4 complex activates [this gene product] [SIGNOR; PMID 34199813]
UBA52+UBE2E1 complex activates [this gene product] [SIGNOR; PMID 34199813]
UBA52+UBE2E2 complex activates [this gene product] [SIGNOR; PMID 34199813]
UBA52+UBE2E3 complex activates [this gene product] [SIGNOR; PMID 34199813]
UBA52+UBE2G1 complex activates [this gene product] [SIGNOR; PMID 34199813]
UBA52+UBE2G2 complex activates [this gene product] [SIGNOR; PMID 34199813]
UBA52+UBE2H complex activates [this gene product] [SIGNOR; PMID 34199813]
UBA52+UBE2I complex activates [this gene product] [SIGNOR; PMID 34199813]
UBA52+UBE2J1 complex activates [this gene product] [SIGNOR; PMID 34199813]
UBA52+UBE2J2 complex activates [this gene product] [SIGNOR; PMID 34199813]
UBA52+UBE2K complex activates [this gene product] [SIGNOR; PMID 34199813]
UBA52+UBE2L3 complex activates [this gene product] [SIGNOR; PMID 34199813]
UBA52+UBE2L5 complex activates [this gene product] [SIGNOR; PMID 34199813]
UBA52+UBE2L6 complex activates [this gene product] [SIGNOR; PMID 34199813]
UBA52+UBE2M complex activates [this gene product] [SIGNOR; PMID 34199813]
UBA52+UBE2N complex activates [this gene product] [SIGNOR; PMID 34199813]
UBA52+UBE2NL complex activates [this gene product] [SIGNOR; PMID 34199813]
UBA52+UBE2Q1 complex activates [this gene product] [SIGNOR; PMID 34199813]
UBA52+UBE2Q2 complex activates [this gene product] [SIGNOR; PMID 34199813]
UBA52+UBE2R2 complex activates [this gene product] [SIGNOR; PMID 34199813]
UBA52+UBE2S complex activates [this gene product] [SIGNOR; PMID 34199813]
UBA52+UBE2T complex activates [this gene product] [SIGNOR; PMID 34199813]
UBA52+UBE2U complex activates [this gene product] [SIGNOR; PMID 34199813]
UBA52+UBE2V1 complex activates [this gene product] [SIGNOR; PMID 34199813]
UBA52+UBE2V2 complex activates [this gene product] [SIGNOR; PMID 34199813]
UBA52+UBE2W complex activates [this gene product] [SIGNOR; PMID 34199813]
UBA52+UBE2Z complex activates [this gene product] [SIGNOR; PMID 34199813]
UBB+UBE2A complex activates [this gene product] [SIGNOR; PMID 34199813]
UBB+UBE2B complex activates [this gene product] [SIGNOR; PMID 34199813]
UBB+UBE2C complex activates [this gene product] [SIGNOR; PMID 34199813]
UBB+UBE2D1 complex activates [this gene product] [SIGNOR; PMID 34199813]
UBB+UBE2D2 complex activates [this gene product] [SIGNOR; PMID 34199813]
UBB+UBE2D3 complex activates [this gene product] [SIGNOR; PMID 34199813]
UBB+UBE2D4 complex activates [this gene product] [SIGNOR; PMID 34199813]
UBB+UBE2E1 complex activates [this gene product] [SIGNOR; PMID 34199813]
UBB+UBE2E2 complex activates [this gene product] [SIGNOR; PMID 34199813]
UBB+UBE2E3 complex activates [this gene product] [SIGNOR; PMID 34199813]
UBB+UBE2G1 complex activates [this gene product] [SIGNOR; PMID 34199813]
UBB+UBE2G2 complex activates [this gene product] [SIGNOR; PMID 34199813]
UBB+UBE2H complex activates [this gene product] [SIGNOR; PMID 34199813]
UBB+UBE2I complex activates [this gene product] [SIGNOR; PMID 34199813]
UBB+UBE2J1 complex activates [this gene product] [SIGNOR; PMID 34199813]
UBB+UBE2J2 complex activates [this gene product] [SIGNOR; PMID 34199813]
UBB+UBE2K complex activates [this gene product] [SIGNOR; PMID 34199813]
UBB+UBE2L3 complex activates [this gene product] [SIGNOR; PMID 34199813]
UBB+UBE2L5 complex activates [this gene product] [SIGNOR; PMID 34199813]
UBB+UBE2L6 complex activates [this gene product] [SIGNOR; PMID 34199813]
UBB+UBE2M complex activates [this gene product] [SIGNOR; PMID 34199813]
UBB+UBE2N complex activates [this gene product] [SIGNOR; PMID 34199813]
UBB+UBE2NL complex activates [this gene product] [SIGNOR; PMID 34199813]
UBB+UBE2Q1 complex activates [this gene product] [SIGNOR; PMID 34199813]
UBB+UBE2Q2 complex activates [this gene product] [SIGNOR; PMID 34199813]
UBB+UBE2R2 complex activates [this gene product] [SIGNOR; PMID 34199813]
UBB+UBE2S complex activates [this gene product] [SIGNOR; PMID 34199813]
UBB+UBE2T complex activates [this gene product] [SIGNOR; PMID 34199813]
UBB+UBE2U complex activates [this gene product] [SIGNOR; PMID 34199813]
UBB+UBE2V1 complex activates [this gene product] [SIGNOR; PMID 34199813]
UBB+UBE2V2 complex activates [this gene product] [SIGNOR; PMID 34199813]
UBB+UBE2W complex activates [this gene product] [SIGNOR; PMID 34199813]
UBB+UBE2Z complex activates [this gene product] [SIGNOR; PMID 34199813]
UBC+UBE2A complex activates [this gene product] [SIGNOR; PMID 34199813]
UBC+UBE2B complex activates [this gene product] [SIGNOR; PMID 34199813]
UBC+UBE2C complex activates [this gene product] [SIGNOR; PMID 34199813]
UBC+UBE2D1 complex activates [this gene product] [SIGNOR; PMID 34199813]
UBC+UBE2D2 complex activates [this gene product] [SIGNOR; PMID 34199813]
UBC+UBE2D3 complex activates [this gene product] [SIGNOR; PMID 34199813]
UBC+UBE2D4 complex activates [this gene product] [SIGNOR; PMID 34199813]
UBC+UBE2E1 complex activates [this gene product] [SIGNOR; PMID 34199813]
UBC+UBE2E2 complex activates [this gene product] [SIGNOR; PMID 34199813]
UBC+UBE2E3 complex activates [this gene product] [SIGNOR; PMID 34199813]
UBC+UBE2G1 complex activates [this gene product] [SIGNOR; PMID 34199813]
UBC+UBE2G2 complex activates [this gene product] [SIGNOR; PMID 34199813]
UBC+UBE2H complex activates [this gene product] [SIGNOR; PMID 34199813]
UBC+UBE2I complex activates [this gene product] [SIGNOR; PMID 34199813]
UBC+UBE2J1 complex activates [this gene product] [SIGNOR; PMID 34199813]
UBC+UBE2J2 complex activates [this gene product] [SIGNOR; PMID 34199813]
UBC+UBE2K complex activates [this gene product] [SIGNOR; PMID 34199813]
UBC+UBE2L3 complex activates [this gene product] [SIGNOR; PMID 34199813]
UBC+UBE2L5 complex activates [this gene product] [SIGNOR; PMID 34199813]
UBC+UBE2L6 complex activates [this gene product] [SIGNOR; PMID 34199813]
UBC+UBE2M complex activates [this gene product] [SIGNOR; PMID 34199813]
UBC+UBE2N complex activates [this gene product] [SIGNOR; PMID 34199813]
UBC+UBE2NL complex activates [this gene product] [SIGNOR; PMID 34199813]
UBC+UBE2Q1 complex activates [this gene product] [SIGNOR; PMID 34199813]
UBC+UBE2Q2 complex activates [this gene product] [SIGNOR; PMID 34199813]
UBC+UBE2R2 complex activates [this gene product] [SIGNOR; PMID 34199813]
UBC+UBE2S complex activates [this gene product] [SIGNOR; PMID 34199813]
UBC+UBE2T complex activates [this gene product] [SIGNOR; PMID 34199813]
UBC+UBE2U complex activates [this gene product] [SIGNOR; PMID 34199813]
UBC+UBE2V1 complex activates [this gene product] [SIGNOR; PMID 34199813]
UBC+UBE2V2 complex activates [this gene product] [SIGNOR; PMID 34199813]
UBC+UBE2W complex activates [this gene product] [SIGNOR; PMID 34199813]
UBC+UBE2Z complex activates [this gene product] [SIGNOR; PMID 34199813]
STAT1 (Signal transducer and activator of transcription 1-alpha/beta) induces transcription of [this gene product] [DoRothEA-A, HTRI, HTRIdb, PAZAR, DoRothEA confidence A; PMID 17069755, 19122651]
USF1 (Upstream stimulatory factor 1) induces transcription of [this gene product] [ExTRI, FANTOM4, RegNetwork, TRED, DoRothEA confidence A; PMID 9714786, 9245730]
AR (Androgen receptor) regulates transcription of [this gene product] [HTRIdb; PMID 20610535]
STAT6 (Signal transducer and activator of transcription 6) regulates transcription of [this gene product] [PAZAR; PMID 21828071]
hsa-miR-202-5p targets the mRNA of [this gene product] [miRTarBase; PMID 32120903]
Phosphorylation at Ser12 by MAP3K13 [PhosphoSite, REACH, SIGNOR, Sparser; PMID 31186535]
Phosphorylation at Tyr278 by SRC [PhosphoSite, REACH, SIGNOR, Sparser; PMID 32117959, 30100205]
Binding partners, no direction known: PITX2 [HINT, Lit-BM-17; PMID 16884686, 20211142]; [this gene product] [BioGRID, HINT, HPRD, Lit-BM-17; PMID 17222803, 30100205, 11331580, 19454348, 22721718, 24550273, 27154206, 27425606, 29117863, 29563291, 29739942, 30342007, 31006531]; UBE2D1 [HINT, Lit-BM-17, SPIKE; PMID 17392790, 22350887, 24810856, 27154206, 27626314, 30118695, 31028095, 31600868, 33953350, 19549727]; UBE2D2 [HINT, Lit-BM-17, SPIKE; PMID 17418098, 22350887, 27425606, 29643511, 19549727]; UBE2D3 [HINT, Lit-BM-17, SPIKE; PMID 22350887, 29117863, 34445801, 19549727]; UBE2L6 [HPRD, SPIKE; PMID 12075357, 16189514]; UBE2N [HINT, Lit-BM-17; PMID 27425606, 31006531, 19549727]

Intercellular roles and location: intracellular
NetPath pathways: T Cell Receptor (TCR)

Target: TRIM25
Identifier: Q14258
Protein name: E3 ubiquitin/ISG15 ligase TRIM25